# plipastatin/fengycin lipopeptide synthetase E
KEGG ortholog K15668
Symbol: ppsE, fenB

Pathways
- Nonribosomal peptide structures (map01054)

Functional classification
- KEGG Orthology (KO) > Brite Hierarchies > Protein families: metabolism > Polyketide biosynthesis proteins
- Polyketide biosynthesis proteins > Nonribosomal peptide synthetase (NRPS) > Linear NRPS > Fengycin family lipopeptide synthetase

Genes in model organisms
- Bacillus subtilis subsp. subtilis 168: ppsE

References
- Tapi A et al. New approach for the detection of non-ribosomal peptide synthetase genes in Bacillus strains by polymerase chain reaction. Appl Microbiol Biotechnol 85:1521-31 (2010) doi:10.1007/s00253-009-2176-4
- Tsuge K et al. The genes degQ, pps, and lpa-8 (sfp) are responsible for conversion of Bacillus subtilis 168 to plipastatin production. Antimicrob Agents Chemother 43:2183-92 (1999) doi:10.1128/AAC.43.9.2183
- Wu CY et al. Nonribosomal synthesis of fengycin on an enzyme complex formed by fengycin synthetases. J Biol Chem 282:5608-16 (2007) doi:10.1074/jbc.M609726200
